phytyl diphosphate biosynthesis in Zea mays
Subsystem of Published model iRS1563, a genome-scale metabolic model of Zea mays. It holds 1 reaction and 1 gene.
The model file names no subsystems; reactions are grouped by the subsystem or pathway that their identifiers have in BiGG, VMH, KEGG or MetaCyc, so a group may be only a fragment of its pathway.

1. phytyl-diphosphate:NADP+ oxidoreductase (R08756_c)
   NADPH + H+ + Tetrahydrogeranylgeranyl diphosphate <=> NADP+ + Phytyl diphosphate  (cytoplasm)
   Genes: LOC103636414 [GRMZM2G172032]